Organism: Paenibacillus sp. JDR-2
Source: RegPrecise 3
Regulator type: RNA regulatory element
Size: 3 genes in 1 operons
Method: comparative genomics reconstruction; positions are relative to the first gene's start codon

Regulated operons:
Operon metA-metI-metC
  Element: TTTCTTATCAAGAGC... at -207 (score 82)
  metA (Pjdr2_4799): Homoserine O-succinyltransferase (EC 2.3.1.46)
  metI (Pjdr2_4798): Cystathionine gamma-synthase (EC 2.5.1.48)
  metC (Pjdr2_4797): Cystathionine beta-lyase (EC 4.4.1.8)

Regulon: SAM regulon
Biological process: Methionine biosynthesis
Effector: S-adenosylmethionine
Regulator family: RF00162
Regulog: SAM - Bacillales
